Regulon: SMK_box_riboswitch regulon
Species: Lactobacillus casei ATCC 334
Database: RegPrecise 3
Biological process: Methionine metabolism
Effector: S-adenosylmethionine
Regulator family: RF01767
Regulog: SMK_box_riboswitch - Lactobacillaceae
Regulator type: RNA regulatory element
Size: 1 genes in 1 operons
Method: comparative genomics reconstruction; positions are relative to the first gene's start codon

Regulated operons:
Operon metK
  Element: AGAGTTGCAAAACAT... at -85 (score 65.4)
  metK (LSEI_0877): S-adenosylmethionine synthetase (EC 2.5.1.6)
